# Phosphoserine phosphatase deficiency
KEGG disease H02116
Category: Inherited metabolic disorder

Phosphoserine phosphatase deficiency (PSPHD) has been reported in a boy with pre- and postnatal growth retardation, moderate psychomotor retardation, and facial dysmorphism suggestive of Williams syndrome, and in whom compound heterozygous mutation was later identified in PSPH gene. PSPH is the enzyme catalyzing the final and irreversible step of L-serine synthesis from the glycolytic intermediate, 3-phosphoglycerate.

[Genes]
* PSPH (phosphoserine phosphatase)

[Pathways]
* Glycine, serine and threonine metabolism (hsa00260)

[Networks]
* Glycine, serine and arginine metabolism (nt06033)

[Classification]
* Human diseases in ICD-11 classification > 05 Endocrine, nutritional or metabolic diseases > Metabolic disorders > Inborn errors of metabolism > 5C50  Inborn errors of amino acid or other organic acid metabolism
* Pathway-based classification of diseases > Amino acid metabolism > nt06033  Glycine, serine and arginine metabolism

[Cross-references]
* ICD-11: 5C50.6
* OMIM: 614023

[References]
* Jaeken J et al. Phosphoserine phosphatase deficiency in a patient with Williams syndrome. J Med Genet 34:594-6 (1997) PMID:9222972
* Vincent JB et al. Phosphoserine phosphatase (PSPH) gene mutation in an intellectual disability family from Pakistan. Clin Genet 87:296-8 (2015) doi:10.1111/cge.12445
